Chilton-Okur-Chung neurodevelopmental syndrome
KEGG disease H02666
Category: Congenital malformation

Chilton-Okur-Chung neurodevelopmental syndrome (CHOCNS) is associated with developmental delay, intellectual disability, autism, hypotonia, and structural brain abnormalities. It has been reported that mutations in CDC42BPB cause this syndrome. CDC42BPB encodes myotonic dystrophy-related Cdc42-binding kinase beta (MRCKB), which plays an important role in the regulation of cytoskeletal reorganization and cell migration.

Genes
  CDC42BPB (CDC42 binding protein kinase beta)

Classification
  Human diseases in ICD-11 classification > 20 Developmental anomalies > LD90  Conditions with disorders of intellectual development as a relevant clinical feature

Cross-references
  ICD-11: LD90.Y
  ICD-10: F78.9
  OMIM: 619841

References
  Chilton I et al. De novo heterozygous missense and loss-of-function variants in CDC42BPB are associated with a neurodevelopmental phenotype. Am J Med Genet A 182:962-973 (2020) doi:10.1002/ajmg.a.61505
